Automatic matches of the figure's words to Homo sapiens gene names (unchecked): TDO2, IDO1

Caption: Major metabolic pathway of tryptophan in mammals.
Paper: Tryptophan Metabolic Pathways and Brain Serotonergic Activity: A Comparative Review. Erik Höglund, et al. Front Endocrinol (Lausanne). 2019;10:158. PMC6463810, F3
Pathway figure: Major metabolic pathway of tryptophan in mammals
